Fatty acid biosynthesis in Xanthomonas campestris pv. campestris (strain ATCC 33913 / DSM 3586 / NCPPB 528 / LMG 568 / P 25)

Class: Lipid metabolism

Member: Acyl carrier protein, gene acpP (XCC1019), UniProt P63447
  Location: Cytoplasm
  Function: Carrier of the growing fatty acid chain in fatty acid biosynthesis.
  Evidence for the pathway: by sequence model
Member: 3-hydroxydecanoyl-[acyl-carrier-protein] dehydratase, gene fabA (XCC0582), UniProt Q8PCW9, EC 4.2.1.59, 5.3.3.14
  a (3R)-hydroxyacyl-[ACP] = a (2E)-enoyl-[ACP] + H2O [RHEA:13097]
  (3R)-hydroxydecanoyl-[ACP] = (2E)-decenoyl-[ACP] + H2O [RHEA:41860]
  (2E)-decenoyl-[ACP] = (3Z)-decenoyl-[ACP] [RHEA:23568]
  Location: Cytoplasm
  Evidence for the pathway: by sequence model
Member: Beta-ketoacyl-[acyl-carrier-protein] synthase III, gene fabH (XCC1016), UniProt Q8PBV1, EC 2.3.1.180
  malonyl-[ACP] + acetyl-CoA + H(+) = 3-oxobutanoyl-[ACP] + CO2 + CoA [RHEA:12080]
  Location: Cytoplasm
  Evidence for the pathway: by sequence model
Member: Enoyl-[acyl-carrier-protein] reductase [NADH], gene fabV (XCC0115), UniProt Q8PE66, EC 1.3.1.9
  a 2,3-saturated acyl-[ACP] + NAD(+) = a (2E)-enoyl-[ACP] + NADH + H(+) [RHEA:10240]
  Function: Involved in the final reduction of the elongation cycle of fatty acid synthesis (FAS II). Catalyzes the reduction of a carbon-carbon double bond in an enoyl moiety that is covalently linked to an acyl carrier protein (ACP).
  Evidence for the pathway: by sequence model
